1(3)-O-alkylglycerol

SwissLipids class SLM:000117131.
Abbreviation: MAG(O-) | MG(O-)
Synonyms: Monoacylglycerol (O-)
Parent class: Monoalkylglycerol
Formula: C3H7O3R
SMILES: OCC(O)CO[*]
ChEBI: CHEBI:77997
Subclasses: 1-O-alkyl-sn-glycerol
Lipid structures in the class: 17